MNXR108394: 3-oxododecanoate carboxy-lyase

Reaction: CO2 + 2-undecanone = H(+) + 3-oxododecanoate
Mass and charge balanced.
EC numbers: 4.1.1.56 (3-oxolaurate decarboxylase)

The same reaction in each source database:
- KEGG R03747 (3-oxododecanoate carboxy-lyase): 3-Oxododecanoic acid <=> 2-Undecanone + CO2
- MetaCyc 3-OXOLAURATE-DECARBOXYLASE-RXN: 3-oxo-dodecanoate + H+ => 2-undecanone + CO2
- Rhea 13385: 3-oxododecanoate + H(+) = 2-undecanone + CO2
- ModelSEED rxn02661 (3-Oxododecanoate carboxy-lyase; 3-oxododecanoate carboxy-lyase; 3-oxododecanoate carboxy-lyase (2-undecanone-forming); 3-oxolaurate decarboxylase; R03747; beta-ketoacyl decarboxylase; beta-ketolaurate decarboxylase): H+ + 3-Oxododecanoate = CO2 + 2-Undecanone
